RHEA:47996: renalase

Enzyme classification: EC 1.6.3.5, renalase
Equation: 1,6-dihydro-beta-NAD + O2 + H(+) = H2O2 + NAD(+)
Left side:
- 1,6-dihydro-beta-NAD [6-hydro-β-NAD(2−)]: CHEBI:88140; formula C21H27N7O14P2, charge -2; SMILES NC(=O)C1=CN([C@@H]2O[C@H](COP(=O)([O-])OP(=O)([O-])OC[C@H]3O[C@@H](n4cnc5c(N)ncnc54)[C@H](O)[C@@H]3O)[C@@H](O)[C@H]2O)CC=C1
- O2 [dioxygen]: CHEBI:15379; formula O2, charge 0; SMILES O=O
- H(+) [hydron]: CHEBI:15378; formula H, charge 1; SMILES [H+]
Right side:
- H2O2 [hydrogen peroxide]: CHEBI:16240; formula H2O2, charge 0; SMILES OO
- NAD(+) [NAD(1−)]: CHEBI:57540; formula C21H26N7O14P2, charge -1; SMILES NC(=O)c1ccc[n+]([C@@H]2O[C@H](COP(=O)([O-])OP(=O)([O-])OC[C@H]3O[C@@H](n4cnc5c(N)ncnc54)[C@H](O)[C@@H]3O)[C@@H](O)[C@H]2O)c1
Reaction SMILES (left to right): NC(=O)C1=CN([C@@H]2O[C@H](COP(=O)([O-])OP(=O)([O-])OC[C@H]3O[C@@H](N4C=NC5=C4N=CN=C5N)[C@H](O)[C@@H]3O)[C@@H](O)[C@H]2O)CC=C1.O=O.[H+]>>[H]OO[H].NC(=O)C1=CC=C[N+]([C@@H]2O[C@H](COP(=O)([O-])OP(=O)([O-])OC[C@H]3O[C@@H](N4C=NC5=C4N=CN=C5N)[C@H](O)[C@@H]3O)[C@@H](O)[C@H]2O)=C1
Status: approved, chemically balanced.
Cross-references: KEGG R11505; MetaCyc RXN-16774

Enzymes curated in Swiss-Prot (5 proteins, 5 organisms):
- Homo sapiens (Human): RNLS, Renalase (Q5VYX0; experimental; PMID:23964689, PMID:25531177)
- Pseudomonas savastanoi pv. phaseolicola (strain 1448A / Race 6) (Pseudomonas syringae pv. phaseolicola (strain 1448A / Race 6)): PSPPH_1014, Renalase (Q48MT7; experimental; PMID:26016690)
- Mus musculus (Mouse): Rnls, Renalase (A7RDN6; by similarity)
- Pseudomonas syringae pv. tomato (strain ATCC BAA-871 / DC3000): PSPTO_1126, Renalase (Q888A4; by similarity)
- Rattus norvegicus (Rat): Rnls, Renalase (Q5U2W9; by similarity)

Literature: PMID:26016690, PMID:25531177, PMID:23964689
